Virtual chondrocyte - PPI layer (SBML model, repository lialiosd/Insilico_chondro) (part 2 of 2)

Comprehensive regulatory network of chondrocyte differentiation. The focus is on articular cartilage and osteoarthritis: growth plate network was used as a starting point and was extended to articular cartilage chondrocyte. The full regulatory network is composed of 2 layers: (1) the protein signalling pathways (from growth factors to the transcription factors) and (2) the gene regulatory network (transcription factors regulating the gene that code for the upstream proteins). This version corresponds to the part (1) protein signalling network.
Lesage 2022 - The virtual chondrocyte: articular chondrocyte regulatory network - Protein signaling layer
This model is described in the article:
An integrated in silico-in vitro approach for identification of therapeutic drug targets for osteoarthritis - preprint
Raphaëlle Lesage, Mauricio N. Ferrao Blanco, Roberto Narcisi, Tim Welting, Gerjo J.V.M. van Osch, Liesbet Geris
bioRxiv 2021.09.27.461207
Abstract:
BACKGROUND:Without the availability of disease-modifying drugs, there is an unmet therapeutic need for osteoarthritic patients. During osteoarthritis, the homeostasis of articular chondrocytes is dysregulated and a phenotypical transition called hypertrophy occurs, leading to cartilage degeneration. Targeting this phenotypic transition has emerged as a potential therapeutic strategy. Chondrocyte phenotype maintenance and switch are controlled by an intricate network of intracellular factors, each influenced by a myriad of feedback mechanisms, making it challenging to intuitively predict treatments outcomes, while in silico modeling can help unravel that complexity. In this study, we aim to develop a virtual articular chondrocyte to guide experiments in order to rationalize the identification of potential drug targets via screening of combination therapies through computational modeling and simulations. RESULTS: We developed a signal transduction network model using knowledge-based and data-driven (machine learning) modelling technologies. The in silico high-throughput screening of (pairwise) perturbations operated with that network model highlighted conditions potentially affecting the hypertrophic switch. A selection of promising combinations were further tested in a murine cell line and primary human chondrocytes, which notably highlighted a previously unreported synergistic effect between the Protein Kinase A and the Fibroblast Growth Factor Receptor 1. CONCLUSION: Here, we provide a virtual articular chondrocyte in the form of a signal transduction interactive knowledge base and of an executable computational model. Our in silico-in vitro strategy opens new routes for developing osteoarthritis targeting therapies by refining the early stages of drug targets discovery.

- ALK5: symbol S_50; initial 0; levels 0-1. Transduces pro-anabolic signals upon TGFbeta ligands binding, and shows opposite effect with ALK1 ALK5 or transforming growth factor, beta receptor I (TβRI). Tgfbr1 MGI:98728, NCBI Gene: 21812 The ration ALK5/ALK1 decreases with ageing and osteoarthritis(OA). ALK5 downstream signalling would have a protective role against OA. Loss of ALK5 induces osteoarthritis in mouse The node ALK5 represents the effective heterodimer of type II receptors and the ALK5 type I receptor
- PPR: symbol S_51; initial 0; levels 0-1. PTH/PTHrP receptor (PPR). Membranar receptor expressed by chondroctes and to which PThrP binds. Expression of this receptor will define if a cell is sensitive to PThrP signalling. PPR is expressed in pre-hypertrophic chondrocyte in the GP Pth1r, parathyroid hormone 1 receptor. MGI:97801 , NCBI gene19228
- SMAD7: symbol S_52; initial 0; levels 0-1; fixed. Inhibitory Smad. MGI:1100518, NCBI gene:17131 inhibitory Smads are Smad6 and Smad7. Smad7 inhbits BMPs and TGF-βs signal in multiple ways: preventing R-Smad nuclei translocation, competitively binding with type I receptor to prevent R-Smad phosphorylation, and promoting R-smads or receptor degradation by recruiting E3 ubiquitin ligases Smurf1/2 Conditional-overexpression of Smad7 in MSC or stage-specific chondrocytes results in defective mesenchymal condensation, chondrocyte proliferation and chondrocyte maturation, respectively TGF-β superfamily ligands can induce expression of the I-Smads, s
- Frizzled-LRP5/6: symbol S_53; initial 0; levels 0-1. LRP5: MGI:1278315 NCBI Gene: 16973. / LRP6: MGI:1298218 NCBI Gene: 16974. The Wnt pathway is activated by binding of WNT to Frizzled family receptors Frizzled-LRP5/6 represents the (frizzled)/co-receptor (lipoprotein receptor-related protein-LRP-5/6) complex seven-pass transmembrane receptor Frizzled (FZD) single-pass low-density lipoprotein receptor-related protein 5 or 6 (LRP5/6
- CCND1: symbol S_54; initial 0; levels 0-1. cyclin D1 (Ccnd1) MGI:88313, NCBI gene: 12443 Cyclin D1. Cyclin dependent kinase (CDK) are proteins promoting cell cylce. Progression through the G1 phase and the G1/S transition check point is achieved by the activity of CDKs and negatively regulated by CDK inhibitors (e.g. p21 in cartilage)
- DKK1: symbol S_55; initial 0; levels 0-1; fixed. dickkopf 1 homolog (Dkk1). MGI:1329040, NCBI gene: 13380 DKK1 mRNA level negatively correlates with osteoarthritis and is regulated by osteoarthritis-associated factors. Dkk1 is a natural brake on hypertrophic differentiation in articular cartilage dickkopf 1 homolog (DKK1) is a Wnt antagonist Antagonizes canonical Wnt signaling by inhibiting LRP5/6 interaction with Wnt and by forming a ternary complex with the transmembrane protein KREMEN that promotes internalization of LRP5/6
- LEF/TCF: symbol S_56; initial 0; levels 0-1. When the Wnt pathway is activated LEF/TCF direclty bind to the Runx2 promotor to activate Runx2 transcription. LEF and TCF7 are transcription factors downstream of Wnt pathway. They regulate the experssion of Wnt targets. Tcf7: MGI:98507; ncbi gene: 21414
- Proteoglycans: symbol S_57; initial 0; levels 0-1. They provide to cartilage its load bearing function and biomechanical properties Proteoglycans are extracellular matrix (ECM) proteins that have been functionalized by some glycans. Aggrecan is the major type of proteoglycan in the articular cartilage gene: Aggrecan Acan (or Agc1). MGI:99602, NCBI Gene: 11595 Proteoglycans are among the main constituents of the ECM, secreted by chondrocytes, they provide to cartilage its hydrogel property, which is essential for the load-bearing function of the knee joint. Loss of proteoglycans is one of the hallmark of osteoarthritis Proteoglycans amount to 4
- ELK-1: symbol S_58; initial 0; levels 0-1. They are transcription factors acting downstream of MAPK signalling. In particular they are activated by ERK1/2 Ets1, the founding member of the Ets transcription factor family is involved in several developmental processes. It also controls expression of cytokine and chemokine genes (Uniprot). Ets Familly (Elk1) NCBI Gene: 13712 / (Ets1) MGI:95455, NCBI gene: 23871 For instance Elk-1 (NCBI Gene: 13712) is part of the Ets familly of transcription factors and transduces signals downtsream of MAPK to the nucleus. We consider Ets1 and Elk1 redundant in this model
- ATF2: symbol S_59; initial 0; levels 0-1. ATF2 activation, downstream of the p38 and JNK kinase, may be involved in both pro-catabolic and pro-anabolic processes, the exact mechanisms are yet to be discovered. Activating transcription factor 2 (Atf2 or Creb2): MGI:109349 , NCBI gene:11909 ATF2 also called CRE-BP1, CREB2, is a cAMP response element (CRE). It has a transcriptional activity and acts downstream of the TGF-β pathway ATF-2 activation inhibits chondrocyte hypertrophy in mouse articular cartilage
- SMAD-complex: symbol S_60; initial 0; levels 0-1. It is part of the Bmp canonical pathway but it is also regulated by TGB-beta in articular chondrocytes Smad-complex denotes a complex formed of R-Smads and Smad4. The resulting complex has a transcriptional activity in the nucleus. Smad4: MGI:894293, NCBI gene: 17128

Logical rules
- ERK1/2: level 1 if S_17 = 1 or S_6 = 1; otherwise 0
   inputs: PP2A (inhibits), RAS (activates), TAK1 (activates)
   PTHR signaling can also regulate the mitogen-activated protein kinase (MAPK) ( ERK1/2) signaling cascade ERK1/2 is located at the end of the Ras-Raf-MEK1-ERK MAP kinase cascade. The indirect relationship between Ras and ERK is translated with a direct activation of ERK1/2 by Ras in the model. TAK1 promotes p38/JNK/ERK phosphorylation in various cells types, including cartilage
- IkBa: level 1 if not (S_17 = 1); otherwise 0
   inputs: TAK1 (inhibits)
   TAK1 activates the nuclear factor B (IκB) kinase 2 (IKK2). IKK2 phosphorylates IκBα, which promotes it proteosomal degradation. Ikba being an inhibitor
- FGFR1: level 1 if S_36 = 1; otherwise 0
   inputs: FGF (activates)
   FGF ligands bind to the transmembranar receptors and activate them leading to intracellular signalling cascades involving kinases phosphorylations Binding of endocrine FGF to FGFR induces the formation of FGF-FGFR complex, which leads to activation of the FGFR tyrosine kinase
- SMAD3: level 1 if S_50 = 1 and not (S_52 = 1 or S_1 = 1 or S_54 = 1); otherwise 0
   inputs: ERK1/2 (inhibits), CCND1 (inhibits), SMAD7 (inhibits), ALK5 (activates)
   Smafd7 modulate TGFβ signalling via inhibition of Smad2/3 (Canonical) Smad7 negatively regulate Smad signaling by preventing Smad2/3 phosphorylation, targeting Smad2/3 for ubiquitin–proteasome degradation with Smurf2 and inhibiting Smad3/co-Smad complex nuclei translocation The activated TGFβ receptor phosphorylates Smad3 (and Smad2), allowing them to form a complex with co-mediator Smad, Smad4. The Smad3/4 complexes then translocate to the nucleus where they regulate gene expression cyclin D–CDK4 can phosphorylate Smads, which decrease its transcriptional activity ERK might mediate phosphoryl
- RAS: level 1 if S_11 = 1 or S_47 = 1 or S_3 = 1 or S_31 = 1; otherwise 0
   inputs: FGFR1 (activates), FGFR3 (activates), BMP (activates), WNT (activates)
   Activated FGFRs phosphorylate specific tyrosine residues that mediate interaction with the RAS-MAPK signalling pathway. Canonical Wnt3a effect on cell proliferation would be partially mediated by the Ras/Erk pathway (uncertainty, candidate for removal) TGFb and BMP non-canonical pathway includes the activation of the Ras/ERK1/2 kinase axis.
- COL-II: level 1 if not (S_20 = 1); otherwise 0
   inputs: MMP13 (inhibits)
   Col-II protein is an end-node of the model, it is mainly regulated at the trancriptional level as it is a structure protein.
- MSX2: level 1 if not (S_39 = 1); otherwise 0
   inputs: DLX5 (inhibits)
   Dlx5 stimulates Runx2 activity and negatively regulates Msx2 activity. Evidence suggests Dlx5 might achieve these effects through interfering with interactions between Msx2 and Runx2 Dlx5 has an activity which interferes with both abilities of Msx2 to interact with Runx2 and repress its transcriptional activity. Msx2 and Dlx5 form an heterocomplex which prevents each other transcriptional function
- R_inflam: level 1 if S_7 = 1; otherwise 0
   inputs: Infl. cytokines (activates), SOCS (inhibits)
   Receptors of pro-inflammatory cytokines are activated upon ligand binding but also by ECM degradation products (DAMPS, not present yet in current model) SOCS are soluble inhibitors of pro-inflammatory cytokines receptors, they prevent the downstream phosphorylation cascades.
- FGFR3: level 1 if S_36 = 1; otherwise 0
   inputs: FGF (activates)
   FGF binds to FGFR3 transmembranar receptor and activate it Binding of endocrine FGF to FGFR induces the formation of FGF-FGFR complex, which leads to activation of the FGFR tyrosine kinase
- AKT: level 1 if S_33 = 1 and not (S_48 = 1); otherwise 0
   inputs: PP2A (inhibits), PI3K (activates)
   Inhibition of Akt is caused by an increase in protein phosphatase 2A (PP2A)-mediated dephosphorylation (reference not chondrocyte specific) Pi3K activates Akt by phosphorylation in chondrocytes. This constitutes the canonical PI3K/Akt pathway
- SOX9: level 1 if S_4 = 1 and not (S_27 = 1 or S_46 = 1) or S_35 = 1 and not (S_46 = 1); otherwise 0
   inputs: SMAD3 (activates), B-catenin (inhibits), PKA (activates), RUNX2 (inhibits)
   Phosphorylation of SOX9 by cyclic AMP-dependent protein kinase A (PKA) enhances SOX9 transcriptional activity TGF-beta regulated Smad3 increases Sox9 transcriptional activity during chondrocyte differentiation Runx2 and Sox9 physically interact and have reciprocal inhibitory actions, they are antogonists that control opposite programs β-catenin interacts with Sox9 in mesenchymal cells, and triggers its destruction via a ubiquitination dependent proteasome pathway affecting chondrogenisis. Interaction between Wnt/beta-catenin and Sox9 strongly controls chondrogenisis during development. The neg
- R-Smad: level 1 if S_18 = 1 and not (S_52 = 1); otherwise 0
   inputs: ALK1 (activates), SMAD7 (inhibits)
   BMP binds to Type II receptors which activates type I receptors and subsequently activates R-smads by phosphorylation Smad7 inhibits R-smads via several means: preventing R-Smad nuclei translocation, competitively binding with type I receptor to prevent R-Smad phosphorylation, and promoting R-smads or receptor degradation by recruiting E3 ubiquitin ligases Smurf1/2 TGFbeta can also induce phosphorylation of Smad1/5 in chondrocytes via its regular binding receptor, ALK1.
- TAK1: level 1 if S_10 = 1; otherwise 0
   inputs: P38 (inhibits), R_inflam (activates)
   "IL-1 activates several negative-feedback inhibitors that shut off IL-1R signaling. p38 MAPK-mediated phosphorylation of TAB1 inactivates TAK1"
- ALK1: level 1 if S_31 = 1 or S_29 = 1; otherwise 0
   inputs: BMP (activates), TGF-beta (activates)
   BMPs bind to ALK1 receptors, which subsequently trnasduces signal through the R-smads: "BMPs transduce signals through complexes of type I and type II serine/threonine kinase receptors. Upon BMP binding, type II receptors phosphorylate serine/threonine residues in type I receptors. Activated type I receptors phosphorylate, and thereby activate, receptor-regulated SMAD (R-SMAD)1, R-SMAD5 and R-SMAD8. Subsequently, these R-SMADs recruit and bind SMAD4. These SMAD complexes enter the nucleus and regulate transcription of target genes"
- Destruction complex: level 1 if S_48 = 1 and not (S_22 = 1 or S_1 = 1); otherwise 0
   inputs: ERK1/2 (inhibits), PP2A (activates), DSH (inhibits)
   Activation of Dsh lead to the dissaembly of the DC. ERK dependant phosphorylation of GSK3B (included in DC) tigger other phosphorylations which lead to GSK3B inactivation and upregulation of B-catenin levels. This was not shown in chondrocytes but it is canonical PP2A plays a role in the formation of the destruction complex. It is therefore involved in degradation of Beta-catenin via the DC. (canonical)
- DSH: level 1 if S_53 = 1; otherwise 0
   inputs: R-Smad (inhibits), Frizzled-LRP5/6 (activates)
   When Wnt binds to its receptors, they become phosphorylated, which subsequently activates Dsh Dvl1 and Smad1 were proved to direclty bind, forming a complex. Recruitment in this complex prevents Dsh to play its role in Wnt induced beta-catenin accumulation. In presence of Wnt the complex is disrupted but BMP activation would promote the formation of this complex. (NB: data relative to osteoblast progenitors but the general competition and balance between Wnt and BMP pathways is also reported in chondrocytes)
- HDAC4: level 1 if S_48 = 1; otherwise 0
   inputs: GSK3beta (inhibits), PP2A (activates)
   PP2A, which is activated by PKA, promotes dephosphorylation of HDAC4, which translocates into the nucleus and represses the activity of MEF2 transcription factors, ultimately attenuating the rate of chondrocyte hypertrophy GSK3B would affect HDAC4 stability via post-trancriptional modification and subsequent proteosome degradation (! refrence not chondrocyte specific)
- RUNX2: level 1 if S_39 = 1 and not (S_35 = 1 or S_25 = 1 and S_4 = 1) or S_1 = 1 and not (S_35 = 1 or S_14 = 1 or S_25 = 1 and S_4 = 1 or S_9 = 1) or S_12 = 1 and not (S_35 = 1 or S_25 = 1 and S_4 = 1); otherwise 0
   inputs: SMAD3 (activates), ERK1/2 (activates), AKT (activates), DLX5 (activates), CCND1 (inhibits), PKA (inhibits), MSX2 (inhibits), SOX9 (inhibits), HDAC4 (inhibits)
   Tgf-B/Smad3 recuit HDAC4 in a tertiary complex to block Runx2 transcriptional activity HDAC4 regulates chondrocyte hypertrophy by directly binding with and promoting deactetylation of Runx2, thus, inhibiting its transcriptional activity. (Growth plate reference). HDAC4 also represses Runx2 expression at the gene level. PTHrP inhibits Runx2 expression and protein activity through PKA/CREB2 pathway. Dlx5 regulates Runx2 transcriptional function by direct binding. BMP2-induced Runx2 activity passes by Dlx5 Msx2 represses Runx2 transcriptional activity by interacting with it CCND1 would induce Run
- P38: level 1 if S_17 = 1 or S_29 = 1 or S_31 = 1; otherwise 0
   inputs: BMP (activates), TGF-beta (activates), TAK1 (activates)
   p38 is phosphorylated and activated follwoing Il-1 induction in articular cartilage, this effect is mediated by TAK1 is the model. A negative feedback also exist since p38 can mediate TAK1 inactivation Activation of p38 passes by the phophylation of the upstream proteins MKK3 and 6. BMP2 stimulates p38 pathway by activation of MKK3,6 'TGF-β1 induces a selective, dose-and time-dependent increase in sodium-dependent transport of inorganic phosphate in chondrogenic ATDC5 cells. In this cell line, TGF-β1 induces Smad signaling pathways as well as ERK and p38 phosphorylation while JNK phosphorylati
- GLI2: level 1 if S_5 = 1; otherwise 0
   inputs: IHH (activates)
   When hh signalling is active a succession of steps, involving the cillium organelle, starts and eventually promotes the dissociation of the binding between Gli and Sufu, leading to Gli2/3 activation. Active forms of Gli2 relocate to the nucleus to activate the expression of Hh target genes. (canonical)
- BMP: level 1 if not (S_21 = 1); otherwise 0
   inputs: GREM1 (inhibits)
   Grem1 is an antognist of BMP, it inhibits it by binding, which subsequently brakes hypertrophic differentiation in articular cartilage "BMPs transduce signals through complexes of type I and type II serine/threonine kinase receptors. Upon BMP binding, type II receptors phosphorylate serine/threonine residues in type I receptors. Activated type I receptors phosphorylate, and thereby activate, receptor-regulated SMAD (R-SMAD)1, R-SMAD5 and R-SMAD8. Subsequently, these R-SMADs recruit and bind SMAD4. These SMAD complexes enter the nucleus and regulate transcription of target genes"
- GSK3beta: level 1 if not (S_48 = 1 or S_12 = 1); otherwise 0
   inputs: AKT (inhibits), PP2A (inhibits)
   Protein kinase A (PKA) in parallel of phosphorylation by Akt (PKB) (reference not chodrocyte specific) Stimulation with insulin rapidly phosphorylate GSK3B, which inhibits its activity. This phosphorylation passes by Protein kinase B (Akt) downstream of PI3K
- PI3K: level 1 if S_10 = 1 or S_6 = 1 or S_42 = 1; otherwise 0
   inputs: IGF-IR (activates), RAS (activates), R_inflam (activates)
   Activation of EGF following ligand binding leads to activation of the PI3K/Akt pathway activation via Ras phosphorylation. Ras directly binds to PI3K. IGFI regulates chondrocytes differentiation and maintenance of differenitated phenotype through the activation of phosphatidylinositol 3-kinase (PI3K) and Akt IL-1beta signalling activates downstream pathways including the Pi3K/Akt one
- JNK: level 1 if S_17 = 1; otherwise 0
   inputs: TAK1 (activates)
   IL-1 activation of JNK by MKK4 and MKK7 requires the upstream activity of TAK1
- PKA: level 1 if S_24 = 1 or S_51 = 1; otherwise 0
   inputs: PPR (activates), IGFI (activates)
   Binding of PThrP on its receptor, PPR, promotes the formation of AMP cyclic (cAMP), which subsequently activates PKA. IGF-I signals through PKA signalling in addition and independantly from the signaling through the PI3K and MAPK/ERK pathways
- FOXO: level 1 if S_34 = 1; otherwise 0
   inputs: ERK1/2 (inhibits), AKT (inhibits), JNK (activates)
- DLX5: level 1 if S_28 = 1 or S_60 = 1; otherwise 0
   inputs: P38 (activates), MSX2 (inhibits), SMAD-complex (activates)
   Dlx5 would be indispensable for BMP2-induced Runx2 expression, its transcriptional activity is promoted by BMP2 signalling (SmadComplex) but not TGFbeta (Smad2/3) p38: Dlx5 would mediate BMP2-induced expression of osteocytes target genes. Moreover, Dlx5 would be substrate of p38 MAPK. Phosphorylation by p38 increases the transactivation potential of Dlx5 (NB: In vitro phosphorylation assay, C2C12 (mouse premyoblasts) and HEK-293 (Human embryonic kidney cells)) Msx2 and Dlx5 form an heterodimer, they binds via their respective DNA binding sites and antagonise each other's transcriptional activi
- ATF4: level 1 if S_35 = 1 or S_1 = 1; otherwise 0
   inputs: ERK1/2 (activates), PKA (activates)
   ATF4 function is regulated by phosphorylation. PKA regulates ATF4 by phosphorylation in osteoblast BMP2 induces ATF4 phosphorylation with downstream signaling involving Ras-ERK1/2-RSK2 activation.
- IGF-IR: level 1 if S_24 = 1; otherwise 0
   inputs: IGFI (activates)
   IGFI binds to its cellular receptor with high affinity (canonical) Activation of the receptor by binding leads to the extensive tyrosyl-phosphorylation of insulin-receptor substrate-1, which acts as a docking protein for the downstream signal transduction pathways
- NFkB: level 1 if S_17 = 1 or S_3 = 1 or S_12 = 1; otherwise 0
   inputs: FGFR1 (activates), AKT (activates), IkBa (inhibits), TAK1 (activates)
   Nfkb is activated following pro-inflammatory signal sensing by the cells. It is key in transducing the downstream signals: TAK1 activates nuclear factor B (IκB) kinase 2 (IKK2), which phosphorylates ΙκΒα, the inhibitor of NF-κB, thereby fixing it on proteosomal degradation. When the inhibitor of Nfkb is degraded, the transcription factor is free to translocate to the nucleus and actiavted downstream targets sucha as Mmp13, Hih2a, Ihh, etc.. BMP2 stimulates phosphatidylinositol 3-kinase (PI3K)/Akt-mediated NF-κB activation in chondrocytic cell lines NfkB activity would be enhanced by FGF-1 trea
- STAT1: level 1 if S_3 = 1 and not (S_60 = 1) or S_42 = 1 and not (S_60 = 1) or S_11 = 1 or S_10 = 1 and not (S_11 = 1) and not (S_60 = 1); otherwise 0
   inputs: FGFR1 (activates), FGFR3 (activates), IGF-IR (activates), R_inflam (activates), SMAD-complex (inhibits)
   IFNgama, IL6 and IL1 activate STATS via binding to their receptor and associated STAT kinases. This would be modulated and blocked by FGF signalling R-smads, via the Smad complex, inhibit Stat1 in the model since BMP2 is reported to opposes FGF action in chondrocyte via inactivation of STAT1 STAT1 transcription factor is activated via phosphorylation by FGFR3 and FGFR1, it subsequently activates the cell cyle inhibitor p21 (thus limiting chondrocyte proliferation), which is an inhibitor of Cyclin D1 IGFI signals through JAK/STAT pathway. IGF_IR mediated phosphorylation of JAK protein leads STA
- MEF2C: level 1 if S_60 = 1 and not (S_25 = 1) or S_28 = 1 and not (S_25 = 1); otherwise 0
   inputs: SMAD3 (inhibits), P38 (activates), SMAD-complex (activates), HDAC4 (inhibits)
   PTHrP signalling induces dephosphorylation of histone deacetylase 4 (HDAC4), which promotes nuclear translocation of HDAC4 and repression of MEF2 transcriptional activity. p38 was shown to bind to MEF2C and increase MEF2C transcriptional activity. R-smads coregulate MEF2C activity by direct binding. TGF-beta1, via Smad3 represses MEF2C -dependant transcription while the Smad complex would increase the activity. (! reference not chondrocyte specific) HDAC4 has a repressive effect on MEF2C-dependant expression of Runx2 p38 is required for hypetrophic chondrocyte differentiation, its function wou
- B-catenin: level 1 if not (S_19 = 1); otherwise 0
   inputs: Destruction complex (inhibits)
   When the Wnt pathway in Off, Beta-catenin is caught by a destruction complex formed by GSK3B Axin, APC and other factors (summarized as 'DC' in the model). THis DC promote the promoting the phosphorylation and ubiquitination of B-catenin, ecentually leading to its degradation In presence of Wnt, the diassembly of DC complex reduces β-catenin phosphorylation, which stabilises it
- WNT: level 1 if not (S_16 = 1 or S_55 = 1); otherwise 0
   inputs: FRZB (inhibits), DKK1 (inhibits)
   DKK and FRZB are antognists of Wnt, they inhibit it by binding to WNT receptors (LRP), which subsequently brakes hypertrophic differentiation in articular cartilage DKK1 is a Wnt co-receptor binding molecules sFRP3 (FrzB) directly binds to WNT and could be a biphasic modulator of WNT (although it is represented as an antagonist in this model)
- PP2A: level 1 if S_35 = 1; otherwise 0
   inputs: PKA (activates)
   PP2A is the direct messenger of PKA since PKA activates it by phosphorylation. When activated, PP2A subesquently modulates other downtream molecules via dephosphorylation.
- ALK5: level 1 if S_29 = 1; otherwise 0
   inputs: TGF-beta (activates)
- PPR: level 1 if S_23 = 1; otherwise 0
   inputs: PTHrP (activates)
   PThrP signall through binding to its transmembranar receptor PPR both in growth plate and adult chondrocytes. In the model PTHrP activates PPR.
- Frizzled-LRP5/6: level 1 if S_47 = 1; otherwise 0
   inputs: DKK1 (inhibits), WNT (activates)
   Wnt pathway is inhibited by its antagonist DKK1 with receptor binding competition (Frizzled-LRP5/6 transduces Wnt pathway) Activated by Wnt binding In the ON state, a Wnt ligand binds to the seven-pass transmembrane receptor Frizzled (FZD) and the single-pass low-density lipoprotein receptor-related protein 5 or 6 (LRP5/6)
- CCND1: level 1 if not (S_32 = 1 or S_44 = 1); otherwise 0
   inputs: STAT1 (inhibits), GSK3beta (inhibits)
   ATF-2 regulates chondrocyte proliferation through the modulation of cyclins at gene expression level GSK3-beta directly binds to Cyclin D1 Single phosphorylation of CCND1 positively regulates its proteosomal degradation and GSK3-beta is able to induce this phosphorylation
- LEF/TCF: level 1 if S_46 = 1; otherwise 0
   inputs: B-catenin (activates), SOX9 (inhibits)
   Stabilised β-catenin translocates to the nucleus and activates LEF/TCF transcriptional activity (canonical)
- Proteoglycans: level 1 if not (S_20 = 1); otherwise 0
   inputs: MMP13 (inhibits)
   MMP13 or ECM degrading enzymes that contribute to the cleavage of proteglycans, especially during disease such as osteoarthritis or during inflammatory events The IL-B and inflammation induced degradation of proteoglycans is mediated by aggrecanase such as MMPs and ADAM
- ELK-1: level 1 if S_34 = 1 or S_1 = 1; otherwise 0
   inputs: ERK1/2 (activates), JNK (activates)
   Ets1 and Elk1 are among the transcription factor regulated by phosphorylation downstream of RAS/ERK and JNK MAPK pathways in various cell types. These pathways activates the TF activity by phosphorylation In articular cartilage, FGF1 activates MAPK/ERK1/2 as well as PKC pathways and they coordinately activate Ets1 transcription factor. In this way, Ets1 mediate FGF1-induced upregulation of Runx2 and catabolic proteins such as MMP13 and ADAMTS5
- ATF2: level 1 if S_28 = 1 and S_4 = 1 or S_28 = 1 or S_4 = 1 and S_28 = 1; otherwise 0
   inputs: SMAD3 (activates), P38 (activates)
   p38 and Smad3 are different actors TFG-β signal transduction pathways which act synergistically to amplify TGF-β signal. Together they promote ATF2 transcriptional activity. Smad3 would form an heterocomplex with p38, which would prevent p38 from dephosphorylation and inhibition, hence promoting even more ATF2 transcriptional activation Smad3 and ATF2 cooperate to transduce TGFB effect on chondrocyte maturation ATF2 acts as a TF downstream of the MAPK/p38 pathway in articular cartilage ATF2 is aslo activated by the JNK kinase and activated downstream of inflammation pathway, those JNK/ATF2 spe
- SMAD-complex: level 1 if S_15 = 1; otherwise 0
   inputs: ERK1/2 (inhibits), R-Smad (activates)
   Erk-mediated phosphorylation specifically inhibits the nuclear accumulation of Smad1, thereby slowing down its transcriptional function. (opposes to BMP signalling) The complex is the result of the association of R-smads and Smad4 (in the model activation of SmadComplex by R-smad)